Dhx9: innate immunity interactions
Curated in InnateDB. Organism: Mus musculus.

EIF2AK2 interacts with Dhx9 (physical association). coimmunoprecipitation, embryonic fibroblast cell line, PMID 19229320
Eed interacts with Dhx9 (physical association). coimmunoprecipitation, stem cell, embryo, PMID 24457600; affinity chromatography technology, PMID 24457600
Eif2ak2 interacts with Dhx9 (physical association). coimmunoprecipitation, embryonic fibroblast cell line, PMID 19229320